Variant: PRKG2 mutation
KEGG variant 5593v1, Homo sapiens
Type: Loss of function
Gene: PRKG2  cGMP-dependent protein kinase 2 isoform a

## Variations
mutations; OmimVar: 601591

## Networks
Hormone/cytokine signaling (nt06325)

## Diseases
Spondylometaphyseal dysplasia (H02185)
Acromesomelic dysplasia (H02543)

## References
Diaz-Gonzalez F et al. Biallelic cGMP-dependent type II protein kinase gene (PRKG2) variants cause a novel acromesomelic dysplasia. J Med Genet jmedgenet-2020-107177 (2020) doi:10.1136/jmedgenet-2020-107177
